Candidate Homo sapiens genes, from OCR of the figure and alias matching: ATF6, EIF2A, ATF4

Caption: ER stress signaling pathway. Upon induction of ER stress, the ER chaperone BiP binds to unfolded proteins and dissociates from three ER stress sensors, namely PERK, ATF6 and IRE1. Activated PERK attenuates protein translation by phosphorylating eIF2α. Phosphorylated eIF2α also enhances transcription of ATF4 and subsequently increases cytoprotective gene transcription. In addition, phosphorylated eIF2α induces apoptosis through upregulation of CHOP. ATF6 becomes an active transcription factor by translocating to the Golgi apparatus where it is cleaved by proteases. Activated ATF6 stimulates the expression of ER chaperones. ER stress also triggers IRE1 autophosphorylation to activate its endoribonuclease activity, which results in the production of spliced and active XBP-1s, leading to the expression and production of ER chaperones and ER associated degradation proteins. Eukaryotic translation initiation factor 2α (eIF2α); C/EBP-homologous protein (CHOP); activating transcription factor-6 (ATF6); X-box binding protein-1 (XBP-1).
Paper: Endoplasmic Reticulum Stress and Related Pathological Processes. Yu Mei, et al. J Pharmacol Biomed Anal. 2013 Nov 15;1(2):1000107. PMC3942890, F1
Pathway figure: ER stress signaling pathway
